EC 2.3.1.335: 6-hydroxymusizin-2-carbonyl-[acyl-carrier protein] synthase

Class: Transferases (EC 2.-.-.-) > Acyltransferases (EC 2.3.-.-) > Transferring groups other than amino-acyl groups (EC 2.3.1.-)
Reaction catalysed:
- [acyl-carrier protein] + 7 malonyl-CoA = 7 CoA + 6-hydroxymusizin-2-carbonyl-[acyl-carrier protein] + 7 CO2 + 2 H2O
Comments:
- The enzyme, a non-reducing iterative type I polyketide synthase, has been isolated from the mushrooms Calonarius odorifer and Calonarius rufo-olivaceus and the mold Chrysosporium merdarium.
- In some, but not all, cases the enzyme also contains a thioesterase domain and releases free 6-hydroxymusizin carboxylate (cf. EC 3.1.2.35).
- Some of the enzymes also have the activity of EC 2.3.1.336.
